Flahaut2013 - Genome-scale metabolic model of L.lactis (MG1363) (BioModels MODEL1310300000): Folate Metabolism
Organism: Lactococcus lactis
20 reactions and 15 genes.

reaction | equation | compartment | EC | gene rule | PMID
ADCS: 4 amino 4 deoxychorismate synthase | Chorismate + L_Glutamine → 4 amino 4 deoxychorismate + L_Glutamate | cytoplasm | 2.6.1.85 | llmg_1153 and llmg_1154 | -
ADCL: 4 aminobenzoate synthase | 4 amino 4 deoxychorismate → 4_Aminobenzoate + H + Pyruvate | cytoplasm | 4.1.3.38 | llmg_1153 and llmg_1154 | -
DHPS3: dihydropteroate synthase | 2 Amino 4 hydroxy 6 hydroxymethyl 7 8 dihydropteridine diphosphate + 4_Aminobenzoate → Dihydropteroate + Diphosphate | cytoplasm | - | llmg_1336 | -
DHFS: dihydrofolate synthase | ATP + Dihydropteroate + L_Glutamate → ADP + 7 8 Dihydrofolate + H + Phosphate | cytoplasm | 6.3.2.12, 6.3.2.17 | llmg_1334 | -
DHFOR2: dihydrofolate reductase | 7 8 Dihydrofolate + NADP+ ⇌ Folate + Nicotinamide adenine dinucleotide phosphate reduced | cytoplasm | - | llmg_1342 | -
DHFR: dihydrofolate reductase | 7 8 Dihydrofolate + H + Nicotinamide adenine dinucleotide phosphate reduced ⇌ NADP+ + 5 6 7 8 Tetrahydrofolate | cytoplasm | 1.5.1.3 | llmg_1342 | -
AICART: phosphoribosylaminoimidazolecarboxamide formyltransferase | 10_Formyltetrahydrofolate + 5 Amino 1 5 Phospho D ribosyl imidazole 4 carboxamide ⇌ 5 Formamido 1 5 phospho D ribosyl imidazole 4 carboxamide + 5 6 7 8 Tetrahydrofolate | cytoplasm | 2.1.2.3 | llmg_0994 | -
FTHFL: formate tetrahydrofolate ligase | ATP + Formate + 5 6 7 8 Tetrahydrofolate → 10_Formyltetrahydrofolate + ADP + Phosphate | cytoplasm | - | llmg_1595 | -
FMETTRS: Methionyl tRNA formyltransferase | 10_Formyltetrahydrofolate + L Methionyl tRNA Met → N Formylmethionyl tRNA + 5 6 7 8 Tetrahydrofolate | cytoplasm | 2.1.2.9 | llmg_2147 | -
GARFT: phosphoribosylglycinamide formyltransferase | 10_Formyltetrahydrofolate + N1 5 Phospho D ribosyl glycinamide ⇌ N2 Formyl N1 5 phospho D ribosyl glycinamide + H + 5 6 7 8 Tetrahydrofolate | cytoplasm | 2.1.2.2 | llmg_0988 | -
GHMT: glycine hydroxymethyltransferase | L_Serine + 5 6 7 8 Tetrahydrofolate ⇌ Glycine + H2O + 5 10 Methylenetetrahydrofolate | cytoplasm | - | llmg_0563 | -
METFR: methylenetetrahydrofolate reductase NADPH2 | 5_Methyltetrahydrofolate + NADP+ ⇌ 2 H + 5 10 Methylenetetrahydrofolate + Nicotinamide adenine dinucleotide phosphate reduced | cytoplasm | - | llmg_1226 | -
MTHFD: methylenetetrahydrofolate dehydrogenase NADP | 5 10 Methylenetetrahydrofolate + NADP+ ⇌ 5 10 Methenyltetrahydrofolate + Nicotinamide adenine dinucleotide phosphate reduced | cytoplasm | 1.5.1.5 | llmg_1693 | -
MTHFC: methenyltetrahydrofolate cyclohydrolase | H2O + 5 10 Methenyltetrahydrofolate ⇌ 10_Formyltetrahydrofolate + H | cytoplasm | 1.5.1.15, 3.5.4.9 | llmg_1693 | -
THFGLUS: TetrahydrofolateL glutamate gamma ligase ADP forming | ATP + L_Glutamate + 5 6 7 8 Tetrahydrofolate ⇌ ADP + H + Phosphate + Tetrahydrofolyl Glu 2 | cytoplasm | 6.3.2.17 | llmg_1334 | -
FTHFCL: 5 formyltetrahydrofolate cyclo ligase | 5_Formyltetrahydrofolate + ATP → ADP + 5 10 Methenyltetrahydrofolate + Phosphate | cytoplasm | 6.3.3.2 | llmg_0181 | -
GTPCI: GTP cyclohydrolase I | GTP + H2O → 2 Amino 4 hydroxy 6 erythro 1 2 3 trihydroxypropyl dihydropteridine triphosphate + Formate + H | cytoplasm | 3.5.4.16 | llmg_1337 | -
unkFol: unk 49 | 2 Amino 4 hydroxy 6 erythro 1 2 3 trihydroxypropyl dihydropteridine triphosphate + 2 H2O → 2 Amino 4 hydroxy 6 D erythro 1 2 3 trihydroxypropyl 7 8 dihydropteridine + H + Phosphate + Diphosphate | cytoplasm | - | - | -
DHNPA: dihydroneopterin aldolase | 2 Amino 4 hydroxy 6 D erythro 1 2 3 trihydroxypropyl 7 8 dihydropteridine → 2 Amino 4 hydroxy 6 hydroxymethyl 7 8 dihydropteridine + Glycolaldehyde | cytoplasm | - | llmg_1338 | -
HPPK: 2 amino 4 hydroxy 6 hydroxymethyldihydropteridine diphosphokinase | 2 Amino 4 hydroxy 6 hydroxymethyl 7 8 dihydropteridine + ATP → 2 Amino 4 hydroxy 6 hydroxymethyl 7 8 dihydropteridine diphosphate + AMP + H | cytoplasm | - | llmg_1337 | -